# Inhibitor of nuclear factor kappa-B kinase subunit alpha (gene CHUK, UniProt O15111, HMDBP02038, locus 10q24-q25); also called Conserved helix-loop-helix ubiquitous kinase, I-kappa-B kinase 1, I-kappa-B kinase alpha, IKK-A, IKK-alpha, IKK1, IkBKA, IkappaB kinase, NFKBIKA, Nuclear factor NF-kappa-B inhibitor kinase alpha, TCF-16, Transcription factor 16

Organism: Homo sapiens
Type: enzyme
EC: 2.7.11.10
Location: Nucleus; Cytoplasm
General function: Involved in protein kinase activity
Specific function: Acts as part of the IKK complex in the conventional pathway of NF-kappa-B activation and phosphorylates inhibitors of NF-kappa-B thus leading to the dissociation of the inhibitor/NF- kappa-B complex and ultimately the degradation of the inhibitor. As part of the non-canonical pathway of NF-kappa-B activation, the MAP3K14-activated CHUK/IKKA homodimer phosphorylates NFKB2/p100 associated with RelB, inducing its proteolytic processing to NFKB2/p52 and the formation of NF-kappa-B RelB-p52 complexes. Also phosphorylates NCOA3. Phosphorylates 'Ser-10' of histone H3 at NF- kappa-B-regulated promoters during inflammatory responses triggered by cytokines
Domains: Pkinase (PF00069), IKKbetaNEMObind (PF12179)

## Associated metabolites
Adenosine triphosphate; ADP; Aminosalicylic Acid (PMID 11151876, 12950415, 11054378); Mesalazine (PMID 11151876, 12950415, 11054378); Sulfasalazine (PMID 11054378, 12950415)

## Pathways
Intracellular Signalling Through Adenosine Receptor A2a and Adenosine (SMP00320); Intracellular Signalling Through Adenosine Receptor A2b and Adenosine (SMP00321)

## Gene Ontology
Function: protein kinase activity; protein serine/threonine kinase activity; binding; atp binding; catalytic activity; transferase activity; transferase activity, transferring phosphorus-containing groups; kinase activity; nucleoside binding; purine nucleoside binding; adenyl nucleotide binding; adenyl ribonucleotide binding
Process: phosphorus metabolic process; metabolic process; phosphorylation; protein amino acid phosphorylation; phosphate metabolic process; cellular metabolic process

## References
PMID 11971985, PMID 15164054, PMID 17344846, PMID 15173580, PMID 9346484, PMID 9813230, PMID 17116858, PMID 9819420, PMID 9751059, PMID 10195894, PMID 10712233, PMID 12612076, PMID 15456791, PMID 16177806, PMID 20434986, PMID 9244310, PMID 9252186, PMID 8777433, PMID 9520446, PMID 10485710, PMID 12789342